# 24-Hydroxycholesterol
Organism: Homo sapiens

Receptors in cell-cell communication lists:
NR1H2 (Oxysterols receptor LXR-beta): listed by MEBOCOST, MetaLinksDB; metabolite receptor; metabolite activation
NR1H3 (Oxysterols receptor LXR-alpha): listed by MEBOCOST, MetaLinksDB; metabolite nuclear receptor; metabolite activation; metabolite binding; score 530
RORC (Nuclear receptor ROR-gamma): listed by MetaLinksDB; metabolite binding; score 655